MNXR119829: Very-Long-Chain 3-Oxoacyl Coenzyme A Synthase

Reaction: (9Z,12Z,15Z,18Z)-3-oxotetracosatetraenoyl-CoA + CO2 + CoA = (7Z,10Z,13Z,16Z)-docosatetraenoyl-CoA + malonyl-CoA + H(+)
Mass and charge balanced.
Compounds:
- (9Z,12Z,15Z,18Z)-3-oxotetracosatetraenoyl-CoA (MNXM1102116; chebi:73857), C45H68N7O18P3S, charge -4, SMILES CCCCC/C=C\C/C=C\C/C=C\C/C=C\CCCCCC(=O)CC(=O)SCCNC(=O)CCNC(=O)[C@H](O)C(C)(C)COP(=O)([O-])OP(=O)([O-])OC[C@H]1O[C@@H](N2C=NC3=C2N=CN=C3N)[C@H](O)[C@@H]1OP(=O)([O-])[O-]
- CO2 (MNXM13; chebi:16526), CO2, charge 0, SMILES O=C=O
- CoA (MNXM727276; chebi:57287), C21H32N7O16P3S, charge -4, SMILES CC(C)(COP(=O)([O-])OP(=O)([O-])OC[C@H]1O[C@@H](N2C=NC3=C2N=CN=C3N)[C@H](O)[C@@H]1OP(=O)([O-])[O-])[C@@H](O)C(=O)NCCC(=O)NCCS
- (7Z,10Z,13Z,16Z)-docosatetraenoyl-CoA (MNXM1104760; chebi:73856), C43H66N7O17P3S, charge -4, SMILES CCCCC/C=C\C/C=C\C/C=C\C/C=C\CCCCCC(=O)SCCNC(=O)CCNC(=O)[C@H](O)C(C)(C)COP(=O)([O-])OP(=O)([O-])OC[C@H]1O[C@@H](N2C=NC3=C2N=CN=C3N)[C@H](O)[C@@H]1OP(=O)([O-])[O-]
- malonyl-CoA (MNXM1106093; chebi:57384), C24H33N7O19P3S, charge -5, SMILES CC(C)(COP(=O)([O-])OP(=O)([O-])OC[C@H]1O[C@@H](N2C=NC3=C2N=CN=C3N)[C@H](O)[C@@H]1OP(=O)([O-])[O-])[C@@H](O)C(=O)NCCC(=O)NCCSC(=O)CC(=O)[O-]
- H(+) (MNXM1; mnx:PROTON), H, charge 1, SMILES [H+]
EC numbers: 2.3.1

The same reaction in each source database:
- BiGG HMR_2395 (Very-Long-Chain 3-Oxoacyl Coenzyme A Synthase): CO2 CO2 + Coenzyme A + 3-oxo-tetracosa-9,12,15,18-all-cis-tetraenoyl-CoA = H+ + Malonyl CoA C24H33N7O19P3S + Adrenyl coenzyme A
- MetaCyc RXN-16081: malonyl-CoA + adrenoyl-CoA + H+ => (9Z,12Z,15Z,18Z)-3-oxotetracosatetraenoyl-CoA + coenzyme A + CO2
- Rhea 36479: (7Z,10Z,13Z,16Z)-docosatetraenoyl-CoA + malonyl-CoA + H(+) = (9Z,12Z,15Z,18Z)-3-oxotetracosatetraenoyl-CoA + CO2 + CoA
- ModelSEED rxn47640: H+ + Malonyl-CoA + (7Z,10Z,13Z,16Z)-Docosatetraenoyl-CoA = CoA + CO2 + (9Z,12Z,15Z,18Z)-3-oxotetracosa-9,12,15,18-tetraenoyl-CoA
- VMH HMR_2395: h + adrenyl coenzyme A + Malonyl-CoA => Carbon dioxide + Coenzyme A + 3-oxo-tetracosa-9,12,15,18-all-cis-tetraenoyl-CoA
